Enzyme: acylaminoacyl-peptidase
EC 3.4.19.1
Class: Hydrolases > Acting on peptide bonds (peptidases) > Omega peptidases
Also called: acylamino-acid-releasing enzyme; N-acylpeptide hydrolase; N-formylmethionine (fMet) aminopeptidase; alpha-N-acylpeptide hydrolase; oxidized protein hydrolase; acylpeptide hydrolase; AARE; AAP; OPH; AAH; APEH; ACPH

## Reaction
  (1) cleavage of an N-acetyl or N-formyl amino acid from the N-terminus of a polypeptide
  (2) internal cleavage of oxidized and glycated proteins

## Comment
  This is a bifunctional serine protease that has exopeptidase activity against Nalpha-acylated peptides and endopeptidase activity against oxidized and glycated proteins. In its exopeptidase mode the enzyme cleaves an N-acetyl or N-formyl amino acid from the N-terminus of a polypeptide. This class of enzymes is evolutionary deeply conserved and is found in bacteria, archaea, animals and plants with different quartenary structures. In humans, malfunction is linked to different types of cancer and sarcoma cell viability. In peptidase family S9 (prolyl oligopeptidase family).

## Orthologs
  acylaminoacyl-peptidase (APEH, K01303): human APEH; Arabidopsis AARE

## History
  EC 3.4.19.1 created 1978 as EC 3.4.14.3, transferred 1981 to EC 3.4.19.1, modified 2023

## References
  Tsunasawa S et al. Purification and properties of acylamino acid-releasing enzyme from rat liver. J Biochem (Tokyo) 77:89-102 (1975) PMID:1137989
  Fujino T et al. Identification of oxidized protein hydrolase of human erythrocytes as acylpeptide hydrolase. Biochim Biophys Acta 1478:102-12 (2000) PMID:10719179
  Yamauchi Y et al. Identification and biochemical characterization of plant acylamino acid-releasing enzyme. J Biochem 134:251-7 (2003) PMID:12966075
  Bartlam M et al. Crystal structure of an acylpeptide hydrolase/esterase from Aeropyrum pernix K1. Structure 12:1481-8 (2004) PMID:15296741
  Shimizu K et al. Coordination of oxidized protein hydrolase and the proteasome in the clearance of cytotoxic denatured proteins. Biochem Biophys Res Commun 324:140-6 (2004) PMID:15464994
  Nakai A et al. Role of acylamino acid-releasing enzyme/oxidized protein hydrolase in sustaining homeostasis of the cytoplasmic antioxidative system. Planta 236:427-36 (2012) PMID:22398639
  Gogliettino M et al. Selective inhibition of acylpeptide hydrolase in SAOS-2 osteosarcoma cells: is this enzyme a viable anticancer target? Mol Biol Rep 48:1505-1519 (2021) PMID:33471263
  Kiss-Szeman AJ et al. Cryo-EM structure of acylpeptide hydrolase reveals substrate selection by multimerization and a multi-state serine-protease triad. Chem Sci 13:7132-7142 (2022) PMID:35799812
